Pathway figure: Outline of Ammonia Metabolism by Urea and Glutamine cycles in the Human body
Paper: Biological Role of Zinc in Liver Cirrhosis: An Updated Review. Muhammad Ikram Ullah, et al. Biomedicines. 2023 Apr;11(4). PMC10135863, F1

Caption: Outline of Ammonia Metabolism by Urea and Glutamine cycles in the Human body. The -glutamine cycle is a metabolic pathway that describes the formation of glutamate (reversible reaction-red arrow) from α-ketoglutarate carried out by glutamate synthetase, while branch chain amino acids are converted to branch chain α-keto acid by branch chain dehydrogenase enzyme.
